# Penicillium roqueforti Drug Metabolism (SMP0128652)

Organism: Homo sapiens
Category: Metabolic

## Compounds and other labels in the diagram
Amino acids; Protein